CPD-8649 (cpd25372) in ModelSEED biochemistry

formula C6H10NO2R2, charge 1; SMILES *[NH2+][C@@H](CCCC=O)C(*)=O

Synonyms: (S)-2-amino-6-oxohexanoate residue; (S)-2-amino-6-oxohexanoyl residue; a [protein]-(S)-2-amino-6-oxohexanoate; a [protein]-L-allysine

MetaCyc CPD-8649; ChEBI 131803

Formed in:
- H2O + O2 + Protein-L-lysine <=> NH3 + H2O2 + CPD-8649 (rxn20622, EC 1.4.3.13)
- H2O + O2 + Tubulin-acetyl-L-lysine <=> H2O2 + Acetamide + CPD-8649 (rxn44717)
- CO2 + 8-Amino-7-oxononanoate + Protein-L-lysine <=> 2 H+ + CPD-8649 + (7R,8S)-8-amino-7-(carboxyamino)nonanoate (rxn58779)
- H2O + CO2 + NAD-P-OR-NOP + N(6)-[(2S,3R)-2-amino-8-carboxyoctan-3-yl]-L-lysine residue <=> 3 H+ + CPD-8649 + NADH-P-OR-NOP + (7R,8S)-8-amino-7-(carboxyamino)nonanoate (rxn60402)